PTEN in the PI3K/Akt signaling pathway
Low PTEN expression and overexpression of phosphorylated AktSer473 and AktThr308 are associated with poor overall survival in upper tract urothelial carcinoma. Wen-Hui Weng, et al. Oncol Lett. 2020 Dec;20(6):347. PMC7583738, F1

PTEN in the PI3K/Akt signaling pathway. PTEN is a negative regulator in the PI3K/Akt signaling pathway. Akt is recruited to the cell membrane by PIP3, and PDK1 phosphorylates Akt on Thr308. Another cascade is started by mTORC2, which phosphorylates Akt on Ser473 via a positive feedback loop and leads to complete activation of Akt. Via activation of mTORC1, phosphorylation of both the S6K protein and the initial translational factor in eukaryotes, 4E-BP1, will occur. Activated Akt phosphorylates several downstream effectors that regulate a variety of essential processes such as cell growth, cell metabolism, cell survival and protein synthesis. PIP3, phosphatidyl-inositol (,,)-triphosphate; Thr, threonine; Ser, serine; PDK1, phosphoinositide-dependent kinase-1; mTORC1, mammalian target of rapamycin complex 1; 4E-BP1, eukaryotic initiation factor 4E binding protein 1; S6K, ribosomal protein S6 kinase.

Candidate Homo sapiens genes, from OCR of the figure and alias matching: PDK1, PTEN, GSK3B, CCND1, EIF4B
